One subsystem of iSynCJ816, a genome-scale metabolic model of Synechocystis sp. PCC 6803: 67 reactions and 31 genes.
The model file names no subsystems; reactions are grouped by the subsystem or pathway that their identifiers have in BiGG, VMH, KEGG or MetaCyc, so a group may be only a fragment of its pathway.

- DTTP C10H13N2O14P3 + D-Glucose 1-phosphate + H+ => DTDPglucose + Diphosphate in the cytosol. Glucose-1-phosphate thymidylyltransferase (EC 2.7.7.24), encoded by SGL_RS13560.
- GDP-D-mannose + Phosphate => GDP C10H12N5O11P2 + H+ + D-Mannose 1-phosphate in the cytosol. Mannose-1-phosphate guanylyltransferase (GDP) (EC 2.7.7.22), encoded by SGL_RS10610 or SGL_RS06150.
- CTP C9H12N3O14P3 + D-Glucose 1-phosphate + H+ => CDP-glucose + Diphosphate in the cytosol. Alpha-D-glucose cytidylyltransferase (EC 2.7.7.33), encoded by rfbF [SGL_RS03545].
- D-Glucose 1-phosphate + H+ + UTP C9H11N2O15P3 <=> Diphosphate + UDPglucose in the cytosol. UTP-glucose-1-phosphate uridylyltransferase (irreversible) (EC 2.7.7.9, 2.7.7.64), encoded by SGL_RS15915.
- H2O + 1D-myo-Inositol 1-phosphate => Myo-Inositol + Phosphate in the cytosol. Myo-inositol 1-phosphatase (EC 3.1.3.25), encoded by SGL_RS17125 or SGL_RS10525 or hisN [SGL_RS08510].
- But-2-enoyl-[acyl-carrier protein] + H+ + Nicotinamide adenine dinucleotide phosphate - reduced <=> Butyryl-ACP (n-C4:0ACP) + Nicotinamide adenine dinucleotide phosphate in the cytosol. Enoyl-[acyl-carrier-protein] reductase (NADPH) (n-C4:0) (EC 2.3.1.86), encoded by fabI [SGL_RS04250].
- Butyryl-ACP (n-C4:0ACP) + H+ + Malonyl-[acyl-carrier protein] => 3-Oxohexanoyl-[acyl-carrier protein] + Acyl carrier protein + CO2 in the cytosol. 3-oxoacyl-[acyl-carrier-protein] synthase (n-C6:0) (EC 2.3.1.86), encoded by fabF [SGL_RS05665] or SGL_RS09720.
- 3-Oxohexanoyl-[acyl-carrier protein] + H+ + Nicotinamide adenine dinucleotide phosphate - reduced <=> (R)-3-Hydroxyhexanoyl-[acyl-carrier protein] + Nicotinamide adenine dinucleotide phosphate in the cytosol. 3-oxoacyl-[acyl-carrier-protein] reductase (n-C6:0) (EC 2.3.1.86, 2.3.1.-, 2.3.1.85, 1.1.1.100), encoded by fabG [SGL_RS07245] or SGL_RS12965 or Sll5079 [sll5079].
- (R)-3-Hydroxyhexanoyl-[acyl-carrier protein] => H2O + Trans-Hex-2-enoyl-[acyl-carrier protein] in the cytosol. 3-hydroxyacyl-[acyl-carrier-protein] dehydratase (n-C6:0) (EC 2.3.1.85, 4.2.1.58, 2.3.1.86, 4.2.1.59, 2.3.1.-), encoded by fabZ [SGL_RS08755].
- H+ + Nicotinamide adenine dinucleotide phosphate - reduced + Trans-Hex-2-enoyl-[acyl-carrier protein] <=> Hexanoyl-ACP (n-C6:0ACP) + Nicotinamide adenine dinucleotide phosphate in the cytosol. Enoyl-[acyl-carrier-protein] reductase (NADPH) (n-C6:0) (EC 2.3.1.86), encoded by fabI [SGL_RS04250].
- H+ + Hexanoyl-ACP (n-C6:0ACP) + Malonyl-[acyl-carrier protein] => 3-Oxooctanoyl-[acyl-carrier protein] + Acyl carrier protein + CO2 in the cytosol. 3-oxoacyl-[acyl-carrier-protein] synthase (n-C8:0) (EC 2.3.1.86), encoded by fabF [SGL_RS05665] or SGL_RS09720.
- 3-Oxooctanoyl-[acyl-carrier protein] + H+ + Nicotinamide adenine dinucleotide phosphate - reduced <=> (R)-3-Hydroxyoctanoyl-[acyl-carrier protein] + Nicotinamide adenine dinucleotide phosphate in the cytosol. 3-oxoacyl-[acyl-carrier-protein] reductase (n-C8:0) (EC 2.3.1.86, 2.3.1.-, 2.3.1.85, 1.1.1.100), encoded by fabG [SGL_RS07245] or SGL_RS12965 or Sll5079 [sll5079].
- (R)-3-Hydroxyoctanoyl-[acyl-carrier protein] => H2O + Trans-Oct-2-enoyl-[acyl-carrier protein] in the cytosol. 3-hydroxyacyl-[acyl-carrier-protein] dehydratase (n-C8:0) (EC 2.3.1.85, 4.2.1.58, 2.3.1.86, 4.2.1.61, 4.2.1.59, 2.3.1.-), encoded by fabZ [SGL_RS08755].
- H+ + Nicotinamide adenine dinucleotide phosphate - reduced + Trans-Oct-2-enoyl-[acyl-carrier protein] <=> Nicotinamide adenine dinucleotide phosphate + Octanoyl-ACP (n-C8:0ACP) in the cytosol. Enoyl-[acyl-carrier-protein] reductase (NADPH) (n-C8:0) (EC 2.3.1.86), encoded by fabI [SGL_RS04250].
- H+ + Malonyl-[acyl-carrier protein] + Octanoyl-ACP (n-C8:0ACP) => 3-Oxodecanoyl-[acyl-carrier protein] + Acyl carrier protein + CO2 in the cytosol. 3-oxoacyl-[acyl-carrier-protein] synthase (n-C10:0) (EC 2.3.1.86), encoded by fabF [SGL_RS05665] or SGL_RS09720.
- 3-Oxodecanoyl-[acyl-carrier protein] + H+ + Nicotinamide adenine dinucleotide phosphate - reduced <=> (R)-3-Hydroxydecanoyl-[acyl-carrier protein] + Nicotinamide adenine dinucleotide phosphate in the cytosol. 3-oxoacyl-[acyl-carrier-protein] reductase (n-C10:0) (EC 2.3.1.86, 2.3.1.-, 2.3.1.85, 1.1.1.100), encoded by fabG [SGL_RS07245] or SGL_RS12965 or Sll5079 [sll5079].
- (R)-3-Hydroxydecanoyl-[acyl-carrier protein] => H2O + Trans-Dec-2-enoyl-[acyl-carrier protein] in the cytosol. 3-hydroxyacyl-[acyl-carrier-protein] dehydratase (n-C10:0) (EC 2.3.1.85, 4.2.1.58, 4.2.1.60, 2.3.1.86, 4.2.1.61, 4.2.1.59, 2.3.1.-), encoded by fabZ [SGL_RS08755].
- H+ + Nicotinamide adenine dinucleotide phosphate - reduced + Trans-Dec-2-enoyl-[acyl-carrier protein] <=> Decanoyl-ACP (n-C10:0ACP) + Nicotinamide adenine dinucleotide phosphate in the cytosol. Enoyl-[acyl-carrier-protein] reductase (NADPH) (n-C10:0) (EC 2.3.1.86), encoded by fabI [SGL_RS04250].
- Decanoyl-ACP (n-C10:0ACP) + H+ + Malonyl-[acyl-carrier protein] => 3-Oxododecanoyl-[acyl-carrier protein] + Acyl carrier protein + CO2 in the cytosol. 3-oxoacyl-[acyl-carrier-protein] synthase (n-C12:0) (EC 2.3.1.86), encoded by fabF [SGL_RS05665] or SGL_RS09720.
- 3-Oxododecanoyl-[acyl-carrier protein] + H+ + Nicotinamide adenine dinucleotide phosphate - reduced <=> (R)-3-Hydroxydodecanoyl-[acyl-carrier protein] + Nicotinamide adenine dinucleotide phosphate in the cytosol. 3-oxoacyl-[acyl-carrier-protein] reductase (n-C12:0) (EC 2.3.1.86, 2.3.1.-, 2.3.1.85, 1.1.1.100), encoded by fabG [SGL_RS07245] or SGL_RS12965 or Sll5079 [sll5079].
- (R)-3-Hydroxydodecanoyl-[acyl-carrier protein] => H2O + Trans-Dodec-2-enoyl-[acyl-carrier protein] in the cytosol. 3-hydroxyacyl-[acyl-carrier-protein] dehydratase (n-C12:0) (EC 2.3.1.85, 4.2.1.58, 4.2.1.60, 2.3.1.86, 4.2.1.61, 4.2.1.59, 2.3.1.-), encoded by fabZ [SGL_RS08755].
- H+ + Nicotinamide adenine dinucleotide phosphate - reduced + Trans-Dodec-2-enoyl-[acyl-carrier protein] <=> Dodecanoyl-ACP (n-C12:0ACP) + Nicotinamide adenine dinucleotide phosphate in the cytosol. Enoyl-[acyl-carrier-protein] reductase (NADPH) (n-C12:0) (EC 2.3.1.86), encoded by fabI [SGL_RS04250].
- Dodecanoyl-ACP (n-C12:0ACP) + H+ + Malonyl-[acyl-carrier protein] => 3-Oxotetradecanoyl-[acyl-carrier protein] + Acyl carrier protein + CO2 in the cytosol. 3-oxoacyl-[acyl-carrier-protein] synthase (n-C14:0) (EC 2.3.1.86), encoded by fabF [SGL_RS05665] or SGL_RS09720.
- 3-Oxotetradecanoyl-[acyl-carrier protein] + H+ + Nicotinamide adenine dinucleotide phosphate - reduced => (R)-3-Hydroxytetradecanoyl-[acyl-carrier protein] + Nicotinamide adenine dinucleotide phosphate in the cytosol. 3-oxoacyl-[acyl-carrier-protein] reductase (n-C14:0) (EC 2.3.1.86, 2.3.1.-, 2.3.1.85, 1.1.1.100), encoded by fabG [SGL_RS07245] or SGL_RS12965 or Sll5079 [sll5079].
- (R)-3-Hydroxytetradecanoyl-[acyl-carrier protein] => H2O + Trans-Tetradec-2-enoyl-[acyl-carrier protein] in the cytosol. 3-hydroxyacyl-[acyl-carrier-protein] dehydratase (n-C14:0) (EC 2.3.1.85, 2.3.1.86, 4.2.1.61, 4.2.1.59, 2.3.1.-), encoded by fabZ [SGL_RS08755].
- H+ + Nicotinamide adenine dinucleotide phosphate - reduced + Trans-Tetradec-2-enoyl-[acyl-carrier protein] <=> Myristoyl-ACP (n-C14:0ACP) + Nicotinamide adenine dinucleotide phosphate in the cytosol. Enoyl-[acyl-carrier-protein] reductase (NADPH) (n-C14:0) (EC 2.3.1.86), encoded by fabI [SGL_RS04250].
- H+ + Malonyl-[acyl-carrier protein] + Myristoyl-ACP (n-C14:0ACP) => 3-Oxohexadecanoyl-[acyl-carrier protein] + Acyl carrier protein + CO2 in the cytosol. 3-oxoacyl-[acyl-carrier-protein] synthase (n-C16:0) (EC 2.3.1.86), encoded by fabF [SGL_RS05665] or SGL_RS09720.
- 3-Oxohexadecanoyl-[acyl-carrier protein] + H+ + Nicotinamide adenine dinucleotide phosphate - reduced <=> R-3-hydroxypalmitoyl-[acyl-carrier protein] + Nicotinamide adenine dinucleotide phosphate in the cytosol. 3-oxoacyl-[acyl-carrier-protein] reductase (n-C16:0) (EC 2.3.1.86, 2.3.1.-, 2.3.1.85, 1.1.1.100), encoded by fabG [SGL_RS07245] or SGL_RS12965 or Sll5079 [sll5079].
- R-3-hydroxypalmitoyl-[acyl-carrier protein] => H2O + Trans-Hexadec-2-enoyl-[acyl-carrier protein] in the cytosol. 3-hydroxyacyl-[acyl-carrier-protein] dehydratase (n-C16:0) (EC 2.3.1.85, 2.3.1.86, 4.2.1.61, 4.2.1.59, 2.3.1.-), encoded by fabZ [SGL_RS08755].
- H+ + Nicotinamide adenine dinucleotide phosphate - reduced + Trans-Hexadec-2-enoyl-[acyl-carrier protein] <=> Nicotinamide adenine dinucleotide phosphate + Palmitoyl-ACP (n-C16:0ACP) in the cytosol. Enoyl-[acyl-carrier-protein] reductase (NADPH) (n-C16:0) (EC 1.3.1.10), encoded by fabI [SGL_RS04250].
- H+ + Malonyl-[acyl-carrier protein] + Palmitoyl-ACP (n-C16:0ACP) => 3-Oxooctadecanoyl-[acyl-carrier protein] + Acyl carrier protein + CO2 in the cytosol. 3-oxoacyl-[acyl-carrier-protein] synthase (n-C18:0) (EC 2.3.1.41), encoded by fabF [SGL_RS05665] or SGL_RS09720.
- 3-Oxooctadecanoyl-[acyl-carrier protein] + H+ + Nicotinamide adenine dinucleotide phosphate - reduced => (R)-3-Hydroxyoctadecanoyl-[acyl-carrier protein] + Nicotinamide adenine dinucleotide phosphate in the cytosol. 3-oxoacyl-[acyl-carrier-protein] reductase (n-C18:0) (EC 1.1.1.100), encoded by fabG [SGL_RS07245] or SGL_RS12965 or Sll5079 [sll5079].
- (R)-3-Hydroxyoctadecanoyl-[acyl-carrier protein] => H2O + Trans-octadec-2-enoyl-[acyl-carrier protein] in the cytosol. 3-hydroxyacyl-[acyl-carrier-protein] dehydratase (n-C18:0) (EC 4.2.1.61, 4.2.1.-, 2.3.1.-), encoded by fabZ [SGL_RS08755].
- H+ + Nicotinamide adenine dinucleotide phosphate - reduced + Trans-octadec-2-enoyl-[acyl-carrier protein] <=> Nicotinamide adenine dinucleotide phosphate + Octadecanoyl-ACP (n-C18:0ACP) in the cytosol. Enoyl-[acyl-carrier-protein] reductase (NADPH) (n-C18:0) (EC 1.3.1.10), encoded by fabI [SGL_RS04250].
- Trans-Dec-2-enoyl-[acyl-carrier protein] <=> Cis-dec-3-enoyl-[acyl-carrier protein] (n-C10:1) in the cytosol. Trans-2-decenoyl-ACP isomerase, no gene assigned.
- Cis-dec-3-enoyl-[acyl-carrier protein] (n-C10:1) + H+ + Malonyl-[acyl-carrier protein] => 3-oxo-cis-dodec-5-enoyl-[acyl-carrier protein] + Acyl carrier protein + CO2 in the cytosol. 3-oxoacyl-[acyl-carrier-protein] synthase (n-C12:1) (EC 2.3.1.41), encoded by fabF [SGL_RS05665] or SGL_RS09720.
- 3-oxo-cis-dodec-5-enoyl-[acyl-carrier protein] + H+ + Nicotinamide adenine dinucleotide phosphate - reduced => (R)-3-hydroxy-cis-dodec-5-enoyl-[acyl-carrier protein] + Nicotinamide adenine dinucleotide phosphate in the cytosol. 3-oxoacyl-[acyl-carrier-protein] reductase (n-C12:1) (EC 1.1.1.100), encoded by fabG [SGL_RS07245].
- (R)-3-hydroxy-cis-dodec-5-enoyl-[acyl-carrier protein] => H2O + Trans-3-cis-5-dodecenoyl-[acyl-carrier protein] in the cytosol. 3-hydroxyacyl-[acyl-carrier-protein] dehydratase (n-C12:1) (EC 4.2.1.61), encoded by fabZ [SGL_RS08755].
- H+ + Nicotinamide adenine dinucleotide phosphate - reduced + Trans-3-cis-5-dodecenoyl-[acyl-carrier protein] => Cis-dodec-5-enoyl-[acyl-carrier protein] (n-C12:1) + Nicotinamide adenine dinucleotide phosphate in the cytosol. Enoyl-[acyl-carrier-protein] reductase (NADPH) (n-C12:1) (EC 1.3.1.10), encoded by fabI [SGL_RS04250].
- Cis-dodec-5-enoyl-[acyl-carrier protein] (n-C12:1) + H+ + Malonyl-[acyl-carrier protein] => 3-oxo-cis-myristol-7-eoyl-[acyl-carrier protein] + Acyl carrier protein + CO2 in the cytosol. 3-oxoacyl-[acyl-carrier-protein] synthase (n-C14:1) (EC 2.3.1.41), encoded by fabF [SGL_RS05665] or SGL_RS09720.
- 3-oxo-cis-myristol-7-eoyl-[acyl-carrier protein] + H+ + Nicotinamide adenine dinucleotide phosphate - reduced => (R)-3-hydroxy-cis-myristol-7-eoyl-[acyl-carrier protein] + Nicotinamide adenine dinucleotide phosphate in the cytosol. 3-oxoacyl-[acyl-carrier-protein] reductase (n-C14:1) (EC 1.1.1.100), encoded by fabG [SGL_RS07245].
- (R)-3-hydroxy-cis-myristol-7-eoyl-[acyl-carrier protein] => H2O + Trans-3-cis-7-myristoleoyl-[acyl-carrier protein] in the cytosol. 3-hydroxyacyl-[acyl-carrier-protein] dehydratase (n-C14:1) (EC 4.2.1.61), encoded by fabZ [SGL_RS08755].
- H+ + Nicotinamide adenine dinucleotide phosphate - reduced + Trans-3-cis-7-myristoleoyl-[acyl-carrier protein] => Nicotinamide adenine dinucleotide phosphate + Cis-tetradec-7-enoyl-[acyl-carrier protein] (n-C14:1) in the cytosol. Enoyl-[acyl-carrier-protein] reductase (NADPH) (n-C14:1) (EC 1.3.1.10), encoded by fabI [SGL_RS04250].
- H+ + Malonyl-[acyl-carrier protein] + Cis-tetradec-7-enoyl-[acyl-carrier protein] (n-C14:1) => 3-oxo-cis-palm-9-eoyl-[acyl-carrier protein] + Acyl carrier protein + CO2 in the cytosol. 3-oxoacyl-[acyl-carrier-protein] synthase (n-C16:1) (EC 2.3.1.41), encoded by fabF [SGL_RS05665] or SGL_RS09720.
- 3-oxo-cis-palm-9-eoyl-[acyl-carrier protein] + H+ + Nicotinamide adenine dinucleotide phosphate - reduced => (R)-3-hydroxy-cis-palm-9-eoyl-[acyl-carrier protein] + Nicotinamide adenine dinucleotide phosphate in the cytosol. 3-oxoacyl-[acyl-carrier-protein] reductase (n-C16:1) (EC 1.1.1.100), encoded by fabG [SGL_RS07245].
- (R)-3-hydroxy-cis-palm-9-eoyl-[acyl-carrier protein] => H2O + Trans-3-cis-9-palmitoleoyl-[acyl-carrier protein] in the cytosol. 3-hydroxyacyl-[acyl-carrier-protein] dehydratase (n-C16:1) (EC 4.2.1.61), encoded by fabZ [SGL_RS08755].
- H+ + Nicotinamide adenine dinucleotide phosphate - reduced + Trans-3-cis-9-palmitoleoyl-[acyl-carrier protein] => Cis-hexadec-9-enoyl-[acyl-carrier protein] (n-C16:1) + Nicotinamide adenine dinucleotide phosphate in the cytosol. Enoyl-[acyl-carrier-protein] reductase (NADPH) (n-C16:1) (EC 1.3.1.10), encoded by fabI [SGL_RS04250].
- H+ + Cis-hexadec-9-enoyl-[acyl-carrier protein] (n-C16:1) + Malonyl-[acyl-carrier protein] => 3-oxo-cis-vacc-11-enoyl-[acyl-carrier protein] + Acyl carrier protein + CO2 in the cytosol. 3-oxoacyl-[acyl-carrier-protein] synthase (n-C18:1) (EC 2.3.1.179), encoded by fabF [SGL_RS05665] or SGL_RS09720.
- 3-oxo-cis-vacc-11-enoyl-[acyl-carrier protein] + H+ + Nicotinamide adenine dinucleotide phosphate - reduced => (R)-3-hydroxy-cis-vacc-11-enoyl-[acyl-carrier protein] + Nicotinamide adenine dinucleotide phosphate in the cytosol. 3-oxoacyl-[acyl-carrier-protein] reductase (n-C18:1) (EC 1.1.1.100), encoded by fabG [SGL_RS07245].
- (R)-3-hydroxy-cis-vacc-11-enoyl-[acyl-carrier protein] => H2O + Trans-3-cis-11-vacceoyl-[acyl-carrier protein] in the cytosol. 3-hydroxyacyl-[acyl-carrier-protein] dehydratase (n-C18:1) (EC 4.2.1.61), encoded by fabZ [SGL_RS08755].
- H+ + Nicotinamide adenine dinucleotide phosphate - reduced + Trans-3-cis-11-vacceoyl-[acyl-carrier protein] => Nicotinamide adenine dinucleotide phosphate + Cis-octadec-11-enoyl-[acyl-carrier protein] (n-C18:1) in the cytosol. Enoyl-[acyl-carrier-protein] reductase (NADPH) (n-C18:1) (EC 1.3.1.10), encoded by fabI [SGL_RS04250].
- D-Fructose 6-phosphate + L-Glutamine <=> D-Glucosamine 6-phosphate + L-Glutamate in the cytosol. Glutamine-fructose-6-phosphate transaminase (EC 2.6.1.16), encoded by glmS [SGL_RS02630].
- D-Glucosamine 1-phosphate <=> D-Glucosamine 6-phosphate in the cytosol. Phosphoglucosamine mutase (EC 5.4.2.10), encoded by SGL_RS07655.
- D-Glutamate <=> L-Glutamate in the cytosol. Glutamate racemase (EC 5.1.1.3), encoded by SGL_RS08125.
- Acetyl-CoA + D-Glucosamine 1-phosphate => N-Acetyl-D-glucosamine 1-phosphate + Coenzyme A + H+ in the cytosol. Glucosamine-1-phosphate N-acetyltransferase (EC 2.3.1.4, 2.3.1.157), encoded by glmU [SGL_RS16850].
- N-Acetyl-D-glucosamine 1-phosphate + H+ + UTP C9H11N2O15P3 => Diphosphate + UDP-N-acetyl-D-glucosamine in the cytosol. UDP-N-acetylglucosamine diphosphorylase (EC 2.7.7.23), encoded by glmU [SGL_RS16850].
- Phosphoenolpyruvate + UDP-N-acetyl-D-glucosamine => Phosphate + UDP-N-acetyl-3-O-(1-carboxyvinyl)-D-glucosamine in the cytosol. UDP-N-acetylglucosamine 1-carboxyvinyltransferase (EC 2.5.1.7), encoded by murA [SGL_RS13460].
- H+ + Nicotinamide adenine dinucleotide phosphate - reduced + UDP-N-acetyl-3-O-(1-carboxyvinyl)-D-glucosamine => Nicotinamide adenine dinucleotide phosphate + UDP-N-acetylmuramate in the cytosol. UDP-N-acetylenolpyruvoylglucosamine reductase (EC 1.3.1.98), encoded by SGL_RS17055.
- L-Alanine + ATP C10H12N5O13P3 + UDP-N-acetylmuramate => ADP C10H12N5O10P2 + H+ + Phosphate + UDP-N-acetylmuramoyl-L-alanine in the cytosol. UDP-N-acetylmuramoyl-L-alanine synthetase (EC 6.3.2.8), encoded by SGL_RS17050.
- ATP C10H12N5O13P3 + D-Glutamate + UDP-N-acetylmuramoyl-L-alanine => ADP C10H12N5O10P2 + H+ + Phosphate + UDP-N-acetylmuramoyl-L-alanyl-D-glutamate in the cytosol. UDP-N-acetylmuramoyl-L-alanyl-D-glutamate synthetase (EC 6.3.2.9), encoded by SGL_RS07755.
- Meso-2,6-Diaminoheptanedioate + ATP C10H12N5O13P3 + UDP-N-acetylmuramoyl-L-alanyl-D-glutamate => ADP C10H12N5O10P2 + H+ + Phosphate + UDP-N-acetylmuramoyl-L-alanyl-D-gamma-glutamyl-meso-2,6-diaminopimelate in the cytosol. UDP-N-acetylmuramoyl-L-alanyl-D-glutamyl-meso-2,6-diaminopimelate synthetase (EC 6.3.2.13), encoded by SGL_RS16625.
- D-Alanyl-D-alanine + ATP C10H12N5O13P3 + UDP-N-acetylmuramoyl-L-alanyl-D-gamma-glutamyl-meso-2,6-diaminopimelate => ADP C10H12N5O10P2 + H+ + Phosphate + UDP-N-acetylmuramoyl-L-alanyl-D-glutamyl-meso-2,6-diaminopimeloyl-D-alanyl-D-alanine in the cytosol. UDP-N-acetylmuramoyl-L-alanyl-D-glutamyl-meso-2,6-diaminopimeloyl-D-alanyl-D-alanine synthetase (EC 6.3.2.10), encoded by murF [SGL_RS10140].
- Undecaprenyl phosphate + UDP-N-acetylmuramoyl-L-alanyl-D-glutamyl-meso-2,6-diaminopimeloyl-D-alanyl-D-alanine => Undecaprenyl-diphospho-N-acetylmuramoyl-L-alanyl-D-glutamyl-meso-2,6-diaminopimeloyl-D-alanyl-D-alanine + UMP C9H11N2O9P in the cytosol. Phospho-N-acetylmuramoyl-pentapeptide-transferase (meso-2,6-diaminopimelate) (EC 2.7.8.13), encoded by SGL_RS16390.
- UDP-N-acetyl-D-glucosamine + Undecaprenyl-diphospho-N-acetylmuramoyl-L-alanyl-D-glutamyl-meso-2,6-diaminopimeloyl-D-alanyl-D-alanine => H+ + Undecaprenyl-diphospho-N-acetylmuramoyl-(N-acetylglucosamine)-L-ala-D-glu-meso-2,6-diaminopimeloyl-D-ala-D-ala + UDP C9H11N2O12P2 in the cytosol. UDP-N-acetylglucosamine-N-acetylmuramyl-(pentapeptide)pyrophosphoryl-undecaprenol N-acetylglucosamine transferase (EC 2.4.1.227), encoded by murG [SGL_RS17830].
- 2 D-Alanine + ATP C10H12N5O13P3 <=> ADP C10H12N5O10P2 + D-Alanyl-D-alanine + H+ + Phosphate in the cytosol. D-alanine-D-alanine ligase (reversible) (EC 6.3.2.4), encoded by SGL_RS07575.
- H2O + Undecaprenyl diphosphate => H+ + Phosphate + Undecaprenyl phosphate in the cytosol. Undecaprenyl-diphosphatase, encoded by SGL_RS13530.
- GDP-D-mannose => GDP-4-dehydro-6-deoxy-D-mannose + H2O in the cytosol. GDP-D-mannose dehydratase (EC 4.2.1.47), encoded by gmd [SGL_RS01905] or SGL_RS03665.

Subsystem: Cell Envelope Biosynthesis